EC 7.1.1.7: ubiquinol oxidase (electrogenic, proton-motive force generating)

Reaction catalysed:
- 2 a ubiquinol + O2(in) + 4 H(+)(in) = 2 a ubiquinone + 2 H2O(in) + 4 H(+)(out)
Other names: cytochrome bd-I oxidase
Comments:
- This terminal oxidase enzyme is unable to pump protons but generates a proton motive force by transmembrane charge separation resulting from utilizing protons and electrons originating from opposite sides of the membrane to generate water.
- The bioenergetic efficiency (the number of charges driven across the membrane per electron used to reduce oxygen to water) is 1.
- The bd-I oxidase from the bacterium Escherichia coli is the predominant respiratory oxygen reductase that functions under microaerophilic conditions in that organism. cf. EC 7.1.1.3.
- Formerly EC 1.10.3.14.
Class: Translocases (EC 7.-.-.-) > Catalysing the translocation of hydrons (EC 7.1.-.-) > Hydron translocation or charge separation linked to oxidoreductase reactions (EC 7.1.1.-)
Rhea reactions: 2 a ubiquinol + O2(in) + 4 H(+)(in) = 2 a ubiquinone + 2 H2O(in) + 4 H(+)(out) (RHEA:40527)
Cofactors recorded on its proteins: heme b (9), heme d cis-diol (9)
Pathways recorded on its proteins:
- Energy metabolism; oxidative phosphorylation (8)

Swiss-Prot proteins (11 in 7 organisms):
- Azotobacter vinelandii: cydA (Q09049)
- Bacillus subtilis (strain 168): cydA (P94364), cydB (P94365)
- Brucella abortus (strain 2308): cydX (Q2YKD6)
- Escherichia coli (strain K12): cydA (P0ABJ9), cydB (P0ABK2), cydX (P56100)
- Escherichia coli O157:H7: cydB (P0ABK4)
- Escherichia coli O6:H1 (strain CFT073 / ATCC 700928 / UPEC): cydA (P0ABK0), cydB (P0ABK3)
- Shigella flexneri: cydA (P0ABK1)
